2-hydroxy-4-amino butylate (cpd32304) in ModelSEED biochemistry

formula C4H9NO3, charge 0, mass 119.12; SMILES [NH3+]CCC(O)C(=O)[O-]; InChIKey IVUOMFWNDGNLBJ-UHFFFAOYSA-N

Synonyms: 2-hydroxy-4-aminobutanoate; 2-hydroxy-4-aminobutyrate; 4-amino-2-hydroxybutanoate

MetaCyc CPD-20866

Consumed in:
- 2-Oxoglutarate + 2-hydroxy-4-amino butylate <=> L-Glutamate + 2-hydroxy-4-oxobutanoate (rxn47870)
- 2-hydroxy-4-amino butylate => H2O + Azetidyl-2-carboxylic acid (rxn48099)